AP1S1 (adaptor-related protein complex 1, sigma 1 subunit)
Signalling relations curated in SPIKE. Organism: Homo sapiens.

- Interacts with: AP1S2 (Y2H) [PMID 17145710, 17353931]; SLC16A1 (Y2H) [PMID 17145710, 17353931]; AP1G1 (IP) [PMID 16189514]; ARMC6 (Y2H) [PMID 17145710, 17353931]; SEC61A1 (Y2H) [PMID 17145710, 17353931]; RAB10 (Y2H) [PMID 17145710, 17353931]; IKBKE (Y2H) [PMID 17145710, 17353931]; AP1M2 (IP) [PMID 16189514]; AP1G2 (IP) [PMID 16713569]; MCTS1 (IP) [PMID 17353931]